EC 4.2.3.130: tetraprenyl-beta-curcumene synthase (BRENDA)
Reaction: all-trans-heptaprenyl diphosphate = tetraprenyl-beta-curcumene + diphosphate
Class: Lyases > Carbon-oxygen lyases > Acting on phosphates
Synonyms: ytpB

Sato, T.; Hoshino, H.; Yoshida, S.; Nakajima, M.; Hoshino, T. Bifunctional triterpene/sesquarterpene cyclase: Tetraprenyl-beta-curcumene cyclase is also squalene cyclase in bacillus megaterium (2011), J. Am. Chem. Soc., 133, 17540-17543.
Organisms: Bacillus amyloliquefaciens, Bacillus atrophaeus, Bacillus atrophaeus 1942, Bacillus pumilus, Evansella cellulosilytica, Priestia megaterium, Priestia megaterium 168, Priestia megaterium 319
Protein: A0A563C0M5 (gene ytpB) [Bacillus amyloliquefaciens]; A0A0H3E5A4 (gene ytpB) [Bacillus atrophaeus, Bacillus atrophaeus 1942]; BPUM_2682 (A8FGH3) (gene ytpB) [Bacillus pumilus]; Bcell_3320 (E6U1R5) (gene Bcell_3320) [Evansella cellulosilytica]; D5DN48, ytpB (O34707) (D5DN48: gene BMD_4842; ytpB (O34707): gene ytpB) [Priestia megaterium]; ytpB (O34707) (gene ytpB) [Priestia megaterium 168]; D5DN48 (gene BMD_4842) [Priestia megaterium 319]
Natural substrates and products: all-trans-heptaprenyl diphosphate -> tetraprenyl-beta-curcumene + diphosphate [Priestia megaterium, Bacillus amyloliquefaciens, Bacillus atrophaeus, Evansella cellulosilytica, Bacillus pumilus, Priestia megaterium 168, Priestia megaterium 319, Bacillus atrophaeus 1942]

Sato, T.; Yoshida, S.; Hoshino, H.; Tanno, M.; Nakajima, M.; Hoshino, T. Sesquarterpenes (C35 terpenes) biosynthesized via the cyclization of a linear C35 isoprenoid by a tetraprenyl-beta-curcumene synthase and a tetraprenyl-beta-curcumene cyclase: identification of a new terpene cyclase (2011), J. Am. Chem. Soc., 133, 9734-9737.
Organisms: Bacillus subtilis
Protein: gene ytpB or ts
Natural substrates and products: all-trans-heptaprenyl diphosphate -> tetraprenyl-beta-curcumene + diphosphate
Substrates and products: all-trans-heptaprenyl diphosphate -> tetraprenyl-beta-curcumene + diphosphate (product: tetraprenyl-beta-curcumene shows nonenzymatic autooxidation to tetraprenyl-alpha-curcumene)
Function: the ts gene or ytpB gene forms an operon with a lysophospholipase gene ytpA, which is responsible for the biosynthesis of the antibiotic bacilysocin in Bacillus subtilis
Cloning: gene ytpB, expression as fusion protein in Escherichia coli strain BL21(DE3) from pColdTF. The ts gene or ytpB gene forms an operon with a lysophospholipase gene ytpA, which is responsible for the biosynthesis of the antibiotic bacilysocin in Bacillus subtilis
Purification: recombinant fusion protein YtpB from Escherichia coli strain BL21(DE3) by affinity chromatography
Names used: ytpB

Ueda, D.; Yamaga, H.; Murakami, M.; Totsuka, Y.; Shinada, T.; Sato, T. Biosynthesis of sesterterpenes, head-to-tail triterpenes, and sesquarterpenes in Bacillus clausii Identification of multifunctional enzymes and analysis of isoprenoid metabolites (2015), ChemBioChem, 16, 1371-1377 .
Organisms: Alkalihalobacillus clausii
Natural substrates and products: all-trans-heptaprenyl diphosphate -> tetraprenyl-beta-curcumene + diphosphate
Substrates and products: Bcl-TS is a sesterterpene (C25)/triterpene (C30) synthase, the enzyme catalyzes the conversion of (all-E)-geranylfarnesyl diphosphate (GFPP) and (all-E)-hexaprenyl diphosphate (HexPP) into beta-geranylfarnesene and beta-hexaprene in a head-to-tail triterpene synthase. NMR spectroscopic and TLC analysis of radiolabeled products, overview. Enzyme Bcl-TS can accept HepPP (C35) as a substrate and cyclizes HepPP (C35) to a monocycle
Function: metabolism (GFPP and HexPP, the enzyme Bcl-TS substrates, are biosynthesized by enzymes E-IDS2-S/L in Bacillus clausii, and the tetraprenyl-beta-curcumene cyclase forms baciterpenol A from tetraprenyl-beta-curcumene. Proposed pathways for the biosynthesis of acyclic terpenes and menaquinones by Bacillus clausii, overview); only one sesterterpene synthase (ophiobolin F synthase, EC 4.2.3.145) that utilizes GFPP as a substrate has been identified other than Bcl-TS to date; physiological function (the tetraprenyl-beta-curcumene synthase homologue from Bacillus clausii (Bcl-TS) catalyzes the conversion of (all-E)-geranylfarnesyl diphosphate (GFPP) and (all-E)-hexaprenyl diphosphate (HexPP) into beta-geranylfarnesene and beta-hexaprene, respectively, in vitro, and both compounds are produced in Bacillus clausii. THe enzyme is involved in the biosynthesis of menaquinones)
Names used: Bcl-TS; sesterterpene/triterpene/sesquarterpene synthase

Ueda, D.; Hoshino, T.; Sato, T. Cyclization of squalene from both termini Identification of an onoceroid synthase and enzymatic synthesis of ambrein (2013), J. Am. Chem. Soc., 135, 18335-18338 .
Organisms: Priestia megaterium
Natural substrates and products: 8alpha-hydroxypolypoda-13,17,21-triene -> onoceranoxide + 14beta-hydroxyonocera-8(26)-ene; squalene -> 8alpha-hydroxypolypoda-13,17,21-triene; tetraprenyl-beta-curcumene + H2O -> baciterpenol A
Substrates and products: 3-deoxyachilleol A -> (+)-ambrein; 8alpha-hydroxypolypoda-13,17,21-triene -> onoceranoxide + 14beta-hydroxyonocera-8(26)-ene (the BmeTC-catalyzed reaction of the substrate is initiated by the protonation of a terminal isopropylidene moiety, triggering a series of cyclization events, erminated by the nucleophilic addition of a hydroxyl group or the deprotonation of H-26 at the resulting C-8 carbocation, respectively); onoceroids are synthesized from squalene via an intermediate cyclized from one terminus, such as 8alpha-hydroxypolypoda-13,17,21-triene, by cyclization at both termini. Enzyme BmeTC may have single active site: it starts with the initial cascade leading to the bicyclic intermediate 8alpha-hydroxypolypoda-13,17,21-triene from squalene, then turns molecule 8alpha-hydroxypolypoda-13,17,21-triene outside of the active site cavity, and again uptake 8alpha-hydroxypolypoda-13,17,21-triene to catalyze the formation of additional bicyclic and tricyclic structures of onoceranoxide and 14beta-hydroxyonocera-8(26)-ene on the other side of 8alpha-hydroxypolypoda-13,17,21-triene. BmeTC is not only a bifunctional terpene cyclase which converts tetraprenyl-beta-curcumene and squalene into baciterpenol A and 8alpha-hydroxypolypoda-13,17,21-triene but also an onoceroid synthase that catalyzes the convertion of 8alpha-hydroxypolypoda-13,17,21-triene into onoceranoxide and 14beta-hydroxyonocera-8(26)-ene. GC-MS product analysis, overview
Names used: BmeTC; cf. onoceroid synthase; tetraprenyl-beta-curcumene cyclase